# Rilmenidine (INN)
KEGG drug D08482
Also called: Hyperium (TN)

## Properties
* Formula: C10H16N2O
* Exact mass: 180.1263
* Mol weight: 180.25

## Efficacy
* Antihypertensive, alpha2-Adrenergic receptor agonist

## Targets
* ADRA2

## Pathways of the targets
* cGMP-PKG signaling pathway (hsa04022)
* Neuroactive ligand-receptor interaction (hsa04080)

## Class
* Cardiovascular agent
* DG01738  Centrally-acting antiadrenergic

## Classification
* Anatomical Therapeutic Chemical (ATC) classification > C CARDIOVASCULAR SYSTEM > C02 ANTIHYPERTENSIVES > C02A ANTIADRENERGIC AGENTS, CENTRALLY ACTING > C02AC Imidazoline receptor agonists > C02AC06 Rilmenidine
* Drug groups > Cardiovascular agent > DG01738  Centrally-acting antiadrenergic
* Target-based classification of drugs > G Protein-coupled receptors > Rhodopsin family > Adrenaline > ADRA2

## Comment
* Same as: C11120
* ATC code: C02AC06

## Cross-references
* CAS: 54187-04-1
* PubChem: 96025168
* LigandBox: D08482
* NIKKAJI: J23.709D
